Kinetic measurements of one enzymatic reaction
Escherichia coli: transketolase (EC 2.2.1.1).
  - forward direction; rate law Michaelis-Menten; recombinant; pH 8.5, 30 °C; Vmax 0.0002083 katal g^-1, Km(Formaldehyde) 0.031 M

Reaction: D-Xylulose 5-phosphate + Formaldehyde <-> D-Glyceraldehyde 3-phosphate + Dihydroxyacetone (SABIO-RK)